MNXR168764: reaction in the MetaNetX namespace

Reaction: dTDP-beta-L-vancosamine + chloroorienticin B = dTDP + H(+) + chloroeremomycin
Mass and charge balanced.
Compounds:
- dTDP-beta-L-vancosamine (MNXM11465; chebi:76839), C17H28N3O13P2, charge -1, SMILES CC1=CN([C@H]2C[C@H](O)[C@@H](COP(=O)([O-])OP(=O)([O-])O[C@@H]3C[C@](C)([NH3+])[C@H](O)[C@H](C)O3)O2)C(=O)NC1=O
- chloroorienticin B (MNXM1371148; chebi:75963), C66H76Cl2N9O24, charge 1, SMILES C[NH2+][C@H](CC(C)C)C(=O)N[C@H]1C(=O)N[C@@H](CC(N)=O)C(=O)N[C@H]2C(=O)N[C@H]3C(=O)N[C@H](C(=O)N[C@H](C(=O)[O-])C4=C(C(O)=CC(O)=C4)C4=CC3=CC=C4O)[C@H](O[C@H]3C[C@](C)([NH3+])[C@@H](O)[C@H](C)O3)C3=CC=C(OC4=C(O[C@@H]5O[C@H](CO)[C@@H](O)[C@H](O)[C@H]5O)C(=CC2=C4)OC2=C(Cl)C=C(C=C2)[C@H]1O)C(Cl)=C3
- dTDP (MNXM152; chebi:58369), C10H13N2O11P2, charge -3, SMILES CC1=CN([C@H]2C[C@H](O)[C@@H](COP(=O)([O-])OP(=O)([O-])[O-])O2)C(=O)NC1=O
- H(+) (MNXM1; mnx:PROTON), H, charge 1, SMILES [H+]
- chloroeremomycin (MNXM726180; chebi:85488), C73H90Cl2N10O26, charge 2, SMILES C[NH2+][C@H](CC(C)C)C(=O)N[C@H]1C(=O)N[C@@H](CC(N)=O)C(=O)N[C@H]2C(=O)N[C@H]3C(=O)N[C@H](C(=O)N[C@H](C(=O)[O-])C4=C(C(O)=CC(O)=C4)C4=CC3=CC=C4O)[C@H](O[C@H]3C[C@](C)([NH3+])[C@@H](O)[C@H](C)O3)C3=CC=C(OC4=CC2=CC(=C4O[C@@H]2O[C@H](CO)[C@@H](O)[C@H](O)[C@H]2O[C@H]2C[C@](C)([NH3+])[C@@H](O)[C@H](C)O2)OC2=C(Cl)C=C(C=C2)[C@H]1O)C(Cl)=C3

The same reaction in each source database:
- Rhea 45908: chloroorienticin B + dTDP-beta-L-vancosamine = chloroeremomycin + dTDP + H(+)
